Ortholog: gluconate 2-dehydrogenase (acceptor) , cytochrome c subunit
KEGG ortholog K06150
EC: 1.1.99.3

[Reactions catalysed]
D-Gluconic acid + FAD <=> 2-Keto-D-gluconic acid + FADH2 (R01741)

[Pathways]
Pentose phosphate pathway (map00030)
Metabolic pathways (map01100)
Microbial metabolism in diverse environments (map01120)

[Functional classification]
Enzymes > 1. Oxidoreductases > 1.1  Acting on the CH-OH group of donors > 1.1.99  With unknown physiological acceptors > 1.1.99.3  gluconate 2-dehydrogenase (acceptor)

[Genes in model organisms]
Pseudomonas aeruginosa PAO1: PA2266

[Cross-references]
COG: COG2010
GO: 0033717

[References]
Yum DY et al. Cloning and expression of a gene cluster encoding three subunits of membrane-bound gluconate dehydrogenase from Erwinia cypripedii ATCC 29267 in  Escherichia coli. J Bacteriol 179:6566-72 (1997) PMID:9352901
